Cefoperazone (INN)
KEGG drug D07645
Also called: Cefobid (TN); Peracef [veterinary] (TN)

Properties:
Formula: C25H27N9O8S2
Exact mass: 645.1424
Mol weight: 645.67

Efficacy:
Antibacterial, Cell wall biosynthesis inhibitor

Targets:
penicillin binding protein

Pathways of the targets:
Peptidoglycan biosynthesis (ko00550)

Class:
Antibacterial
DG01710  beta-Lactam antibiotic
DG01714  Cephalosporin skeleton group
DG01488  Cephem
DG01776  Third-generation cephalosporin

Classification:
Anatomical Therapeutic Chemical (ATC) classification > J ANTIINFECTIVES FOR SYSTEMIC USE > J01 ANTIBACTERIALS FOR SYSTEMIC USE > J01D OTHER BETA-LACTAM ANTIBACTERIALS > J01DD Third-generation cephalosporins > J01DD12 Cefoperazone
Drug groups > Antibacterial > DG01710  beta-Lactam antibiotic > DG01714  Cephalosporin skeleton group > DG01488  Cephem > DG00581  Cefoperazone
Drug groups > Antibacterial > DG01776  Third-generation cephalosporin > DG00581  Cefoperazone
Antimicrobials > Antibacterials > Cell wall biosynthesis inhibitor, beta-lactam > Third-generation cephalosporin

Comment:
Same as: C06883
ATC code: J01DD12
Chemical structure group: DG00581

Cross-references:
CAS: 62893-19-0
PubChem: 51091949
ChEBI: 3493
LigandBox: D07645
NIKKAJI: J19.295C
